Reaction: hydrogenobyrinate a,c-diamide + 2 H(+) + 2 ADP + 2 L-glutamate + 2 phosphate = hydrogenobyrinate + 2 L-glutamine + 2 ATP + 2 H2O
Mass and charge balanced.
Compounds:
- hydrogenobyrinate a,c-diamide (MNXM1370920; metacycM:CPD-688), C45H58N6O12, charge -4, SMILES C/C1=C2/[NH2+][C@H]([C@H](CC(=O)[O-])[C@@]2(C)CCC(=O)[O-])[C@]2(C)N=C(/C(C)=C3\N=C(/C=C4\N=C1[C@@H](CCC(=O)[O-])C4(C)C)[C@@H](CCC(=O)[O-])[C@]3(C)CC(N)=O)[C@@H](CCC(=O)[O-])[C@]2(C)CC(N)=O
- H(+) (MNXM1; mnx:PROTON), H, charge 1, SMILES [H+]
- ADP (MNXM40333; chebi:456216), C10H12N5O10P2, charge -3, SMILES NC1=NC=NC2=C1N=CN2[C@@H]1O[C@H](COP(=O)([O-])OP(=O)([O-])[O-])[C@@H](O)[C@H]1O
- L-glutamate (MNXM741173; chebi:29985), C5H8NO4, charge -1, SMILES [NH3+][C@@H](CCC(=O)[O-])C(=O)[O-]
- phosphate (MNXM9; chebi:43474), HO4P, charge -2, SMILES [H]OP(=O)([O-])[O-]
- hydrogenobyrinate (MNXM1371092; metacycM:CPD-687), C45H54N4O14, charge -6, SMILES C/C1=C2/[NH2+][C@H]([C@H](CC(=O)[O-])[C@@]2(C)CCC(=O)[O-])[C@]2(C)N=C(/C(C)=C3\N=C(/C=C4\N=C1[C@@H](CCC(=O)[O-])C4(C)C)[C@@H](CCC(=O)[O-])[C@]3(C)CC(=O)[O-])[C@@H](CCC(=O)[O-])[C@]2(C)CC(=O)[O-]
- L-glutamine (MNXM37; chebi:58359), C5H10N2O3, charge 0, SMILES NC(=O)CC[C@H]([NH3+])C(=O)[O-]
- ATP (MNXM3; chebi:30616), C10H12N5O13P3, charge -4, SMILES NC1=NC=NC2=C1N=CN2[C@@H]1O[C@H](COP(=O)([O-])OP(=O)([O-])OP(=O)([O-])[O-])[C@@H](O)[C@H]1O
- H2O (WATER; mnx:WATER), H2O, charge 0, SMILES [H]O[H]

The same reaction in each source database:
- KEGG: Hydrogenobyrinate + 2 L-Glutamine + 2 ATP + 2 H2O <=> Hydrogenobyrinate a,c diamide + 2 Orthophosphate + 2 L-Glutamate + 2 ADP
- MetaCyc: hydrogenobyrinate + 2 L-glutamine + 2 ATP + 2 H2O => 2 H+ + 2 L-glutamate + hydrogenobyrinate a,c-diamide + 2 ADP + 2 phosphate
- VMH: 2 Water + 2 ATP + 2 L-glutamine + Hydrogenobyrinate => 2 h + 2 ADP + 2 hydrogenphosphate + 2 L-glutamate + Hydrogenobyrinate a,c diamide

Names: hydrogenobyrinic acid a,c-diamide synthase (glutamine-hydrolyzing)
EC numbers: 6.3.5.9 (hydrogenobyrinic acid a,c-diamide synthase (glutamine-hydrolyzing))
Source identifiers: KEGG R05224, MetaCyc R341-RXN, VMH COBB
MetaNetX MNXR195811
